Left side:
- L-lysine [L-lysinium(1+)]: CHEBI:32551; formula C6H15N2O2, charge 1; SMILES [NH3+]CCCC[C@H]([NH3+])C(=O)[O-]
- NADP(+) [NADP(3−)]: CHEBI:58349; formula C21H25N7O17P3, charge -3; SMILES NC(=O)c1ccc[n+]([C@@H]2O[C@H](COP(=O)([O-])OP(=O)([O-])OC[C@H]3O[C@@H](n4cnc5c(N)ncnc54)[C@H](OP(=O)([O-])[O-])[C@@H]3O)[C@@H](O)[C@H]2O)c1
- H2O [water]: CHEBI:15377; formula H2O, charge 0; SMILES O
Right side:
- (S)-2-amino-6-oxohexanoate [L-allysine zwitterion]: CHEBI:58321; formula C6H11NO3, charge 0; SMILES [NH3+][C@@H](CCCC=O)C(=O)[O-]
- NH4(+) [ammonium]: CHEBI:28938; formula H4N, charge 1; SMILES [NH4+]
- NADPH [NADPH(4−)]: CHEBI:57783; formula C21H26N7O17P3, charge -4; SMILES NC(=O)C1=CN([C@@H]2O[C@H](COP(=O)([O-])OP(=O)([O-])OC[C@H]3O[C@@H](n4cnc5c(N)ncnc54)[C@H](OP(=O)([O-])[O-])[C@@H]3O)[C@@H](O)[C@H]2O)C=CC1
- H(+) [hydron]: CHEBI:15378; formula H, charge 1; SMILES [H+]
Reaction SMILES (left to right): [NH3+]CCCC[C@H]([NH3+])C(=O)[O-].NC(=O)C1=CC=C[N+]([C@@H]2O[C@H](COP(=O)([O-])OP(=O)([O-])OC[C@H]3O[C@@H](N4C=NC5=C4N=CN=C5N)[C@H](OP(=O)([O-])[O-])[C@@H]3O)[C@@H](O)[C@H]2O)=C1.[H]O[H]>>[H]C(=O)CCC[C@H]([NH3+])C(=O)[O-].[H][N+]([H])([H])[H].NC(=O)C1=CN([C@@H]2O[C@H](COP(=O)([O-])OP(=O)([O-])OC[C@H]3O[C@@H](N4C=NC5=C4N=CN=C5N)[C@H](OP(=O)([O-])[O-])[C@@H]3O)[C@@H](O)[C@H]2O)C=CC1.[H+]
Status: approved, chemically balanced.

Literature: PMID:14766574

These participants make up RHEA:64796: L-lysine + NADP(+) + H2O = (S)-2-amino-6-oxohexanoate + NH4(+) + NADPH + H(+)
Comment: RHEA:64796 part of RHEA:64792
